Organism: Mus musculus

Receptors in cell-cell communication lists:
- Cd8a (T-cell surface glycoprotein CD8 alpha chain): listed by CellChatDB v2; MHC-I signalling; cell-cell contact; KEGG: mmu04514
- Cd8b1: listed by CellChatDB v2; MHC-I signalling; cell-cell contact; KEGG: mmu04514

Ligand: H2-T-ps